nornicotine
Homo sapiens, Comparative Toxicogenomics Database, MeSH C005311

Nornicotine results in increased expression of mRNA:
- AGER (PMID 17397323)
- VEGFA (PMID 26536586)

Nornicotine results in increased expression of protein:
- AGER (PMID 17397323)
- VEGFA (PMID 26536586)

Nornicotine results in decreased expression of mRNA:
- SERPINF1 (PMID 26536586)

Nornicotine results in decreased expression of protein:
- SERPINF1 (PMID 26536586)

Interactions in context:
- CYP2B6 protein results in increased chemical synthesis of nornicotine (PMID 30906561)

Effects on cell and tissue processes:
- nornicotine results in increased endothelial tube morphogenesis, in Human Umbilical Vein Endothelial Cells (PMID 26536586)
- nornicotine results in increased positive regulation of cell population proliferation, in Human Umbilical Vein Endothelial Cells (PMID 26536586)
- nornicotine results in increased positive regulation of endothelial cell migration, in Human Umbilical Vein Endothelial Cells (PMID 26536586)
